Left side:
- N-(4-carboxy-4-oxobutanoyl)-L-ethylglycylglycine [N-(4-carboxy-4-oxobutanoyl)-L-ethylglycylglycine(2−)]: CHEBI:144697; formula C11H14N2O7, charge -2; SMILES CC[C@H](NC(=O)CCC(=O)C(=O)[O-])C(=O)NCC(=O)[O-]
- H2O [water]: CHEBI:15377; formula H2O, charge 0; SMILES O
Right side:
- N-(2-aminobutanoyl)glycine [N-[(2S)-2-ammoniobutanoyl]glycinate]: CHEBI:144699; formula C6H12N2O3, charge 0; SMILES CC[C@H]([NH3+])C(=O)NCC(=O)[O-]
- 2-oxoglutarate [2-oxoglutarate(2−)]: CHEBI:16810; formula C5H4O5, charge -2; SMILES O=C([O-])CCC(=O)C(=O)[O-]
Reaction SMILES (left to right): CC[C@H](NC(=O)CCC(=O)C(=O)[O-])C(=O)NCC(=O)[O-].[H]O[H]>>CC[C@H]([NH3+])C(=O)NCC(=O)[O-].O=C([O-])CCC(=O)C(=O)[O-]
Status: approved, chemically balanced.

Enzymes curated in Swiss-Prot (3 proteins, 3 organisms):
- Arabidopsis thaliana (Mouse-ear cress): NLP2, Deaminated glutathione amidase, chloroplastic/cytosolic (Q94JV5; physiological direction left-to-right; experimental; PMID:30692244)
- Mus musculus (Mouse): Nit1, Deaminated glutathione amidase (Q8VDK1; physiological direction right-to-left; experimental; PMID:28373563)
- Saccharomyces cerevisiae (strain ATCC 204508 / S288c) (Baker's yeast): NIT2, Deaminated glutathione amidase (P47016; physiological direction left-to-right; experimental; PMID:28373563)

Literature: PMID:28373563, PMID:30692244

These participants make up RHEA:17125: N-(4-carboxy-4-oxobutanoyl)-L-ethylglycylglycine + H2O = N-(2-aminobutanoyl)glycine + 2-oxoglutarate
Gene Ontology function: GO:0050406 [acetyl-CoA carboxylase]-phosphatase activity
Cross-references: MetaCyc ACETYL-COA-CARBOXYLASE-PHOSPHATASE-RXN; KEGG R03273
